Type: protein
Organism: Homo sapiens

Curated causal relations that act on it:
1. CCL2 (C-C motif chemokine 2) up-regulates the activity of [this protein] by binding.
  Evidence (PMID 17160712; Homo sapiens): CCR2 and [this protein] are two cell surface receptors that bind CCL2

Regulated entity: CCR4
Identifier: P51679
Protein name: C-C chemokine receptor type 4